Protein phosphatase 1M (gene PPM1M, UniProt Q96MI6, HMDBP08800, locus 3p21.2); also called PP2C-eta, PP2CE, Protein phosphatase 2C isoform eta

Organism: Homo sapiens
EC: 3.1.3.16
Location: Nucleus
General function: Involved in catalytic activity
Domains: PP2C (PF00481)

Reactions:
A phosphoprotein + Water = a protein + Phosphate (experimental data)

Associated metabolites:
Magnesium; Manganese; Phosphate; Calcium; Water

Gene Ontology:
Biological process: protein dephosphorylation
Cellular component: nucleus
Function: catalytic activity
Molecular function: CTD phosphatase activity; manganese ion binding

References:
PMID 14702039, PMID 15489334